PCDH8: pathway-derived functional interactions
Reactome functional interaction network. Organism: Homo sapiens.

PCDH8 is acted on by [catalysis, same complex, shared input] CTNNB1.
PCDH8 is functionally linked, without direction, to [same complex, shared input] ACTA1, ACTA2, ACTB, ACTBL2, ACTC1, ACTG1, ACTG2, CTNNA2.
PCDH8 is functionally linked, without direction, to [same complex] CTNNA1, CTNNA3, CTNNAL1.
PCDH8 is functionally linked, without direction, to [shared input] CDH1, CDH10, CDH11, CDH12, CDH13, CDH15, CDH16, CDH17, CDH18, CDH19, CDH20, CDH22, CDH23, CDH24, CDH3, CDH4, CDH5, CDH6, CDH7, CDH8, CDH9, CDHR1, CDHR2, CELSR1, CELSR2, CELSR3, DCHS1, FAT1, FAT2, PCDH1, PCDH10, PCDH11X, PCDH11Y, PCDH12, PCDH15, PCDH20, PCDH7, PCDH9, PCDHA1, PCDHA10, PCDHA11, PCDHA12, PCDHA13, PCDHA2, PCDHA3, PCDHA4, PCDHA5, PCDHA6, PCDHA7, PCDHA8, PCDHA9, PCDHAC1, PCDHAC2, PCDHB1, PCDHB10, PCDHB11, PCDHB12, PCDHB13, PCDHB14, PCDHB15, PCDHB16, PCDHB2, PCDHB3, PCDHB4, PCDHB5, PCDHB6, PCDHB7, PCDHB8, PCDHGA1, PCDHGA10, PCDHGA11, PCDHGA12, PCDHGA2, PCDHGA3, PCDHGA5, PCDHGA6, PCDHGA7, PCDHGA8, PCDHGB1, PCDHGB2, PCDHGB4, PCDHGB6, PCDHGB7, PCDHGC3, PCDHGC4, PCDHGC5.